F5 (coagulation factor V (proaccelerin, labile factor))
Signalling relations curated in SPIKE. Organism: Homo sapiens.

- Member of: Va:Xa complex (prothrombinase) (complex)